Reaction: (-)-pluviatolide + a reduced flavin + O2 = hinokinin + an oxidized flavin + 2 H2O
Not balanced or not checked.
Compounds:
- (-)-pluviatolide (MNXM147290; chebi:90896), C20H20O6, charge 0, SMILES COC1=CC(C[C@H]2C(=O)OC[C@@H]2CC2=CC=C3OCOC3=C2)=CC=C1O
- a reduced flavin (MNXM728238; chebi:62787), C12H11N4O2*, charge 0, SMILES [*]N1C2=CC(C)=C(C)C=C2NC2=C1NC(=O)NC2=O
- O2 (MNXM735438; chebi:15379), O2, charge 0, SMILES O=O
- hinokinin (MNXM56528; chebi:5722), C20H18O6, charge 0, SMILES O=C1OC[C@H](CC2=CC3=C(C=C2)OCO3)[C@H]1CC1=CC2=C(C=C1)OCO2
- an oxidized flavin (MNXM729100; chebi:60531), C12H8N4O2*, charge -1, SMILES [*]N1C2=CC(C)=C(C)C=C2N=C2C(=O)[N-]C(=O)N=C21
- H2O (WATER; mnx:WATER), H2O, charge 0, SMILES [H]O[H]

The same reaction in each source database:
- MetaCyc: (-)-pluviatolide + a reduced [NADPH-hemoprotein reductase] + dioxygen => hinokinin + an oxidized [NADPH-hemoprotein reductase] + 2 H2O

Names: hinokinin synthase
EC numbers: 1.14.19
Source identifiers: MetaCyc RXN-16362
MetaNetX MNXR191629
